A KEGG ortholog group

Pathways:
* Malaria (map05144)

The ortholog described above: sporozoite microneme protein 2
KEGG ortholog K13834
Symbol: SPECT2

References:
* Ishino T et al. A Plasmodium sporozoite protein with a membrane attack complex domain is required for breaching the liver sinusoidal cell layer prior to hepatocyte infection. Cell Microbiol 7:199-208 (2005) PMID:15659064
